Ortholog: probable licABCH operon transcriptional regulator
KEGG ortholog K03491
Symbol: licR

## Functional classification
* KEGG Orthology (KO) > Brite Hierarchies > Protein families: genetic information processing > Transcription factors
* Transcription factors > Prokaryotic type > Other transcription factors > BglG family

## Genes in model organisms
* Bacillus subtilis subsp. subtilis 168: licR

## Cross-references
* COG: COG3711 COG1762

## References
* Tobisch S et al. Identification and characterization of a new beta-glucoside utilization system in Bacillus subtilis. J Bacteriol 179:496-506 (1997) PMID:8990303
